Acetyl-CoA biosynthesis in Corynebacterium jeikeium (strain K411)

Class: Metabolic intermediate biosynthesis

Sub-pathway: acetyl-CoA from acetate
Step 1 of 2: Acetate kinase, gene ackA (jk0251), UniProt Q4JXQ4, EC 2.7.2.1
  acetate + ATP = acetyl phosphate + ADP [RHEA:11352]
  Cofactors: Mg(2+), Mn(2+)
  Location: Cytoplasm
  Function: Catalyzes the formation of acetyl phosphate from acetate and ATP. Can also catalyze the reverse reaction.
  Evidence for the pathway: by sequence model
